# ThromboxaneA2 (made or released through TBXAS1)
Organism: Homo sapiens

Receptors in cell-cell communication lists:
TBXA2R (Thromboxane A2 receptor): listed by CellPhoneDB v5; Signaling by Thromboxane; ligand-receptor